Reaction: 1,2-Diacyl-sn-glycerol(18:2(9Z,12Z)/16:0) (MNXM1091552) + phosphate (MNXM9) = 1-9,12-octadecadienoyl-2-hexadecanoyl-sn-glycerol-3-phosphate (MNXM1093562) + H2O (WATER)
Not balanced or not checked.

The same reaction in each source database:
- BiGG: Phosphate + 1,2-Diacyl-sn-glycerol(18:2(9Z,12Z)/16:0) = H2O H2O + 1-9,12-octadecadienoyl-2-hexadecanoyl-sn-glycerol-3-phosphate

Names: Phosphatidate phosphatase(18:2(9Z,12Z)/16:0)

Source identifiers: BiGG PAPA_LNA_PALM_c
MetaNetX MNXR160268
